Reaction: 4-coumaroyl-diketide + (E)-cinnamoyl-CoA + H(+) = CO2 + CoA + (1E,6E)-1-(4-hydroxyphenyl)-7-phenylhepta-1,6-diene-3,5-dione
Mass and charge balanced.
Compounds:
- 4-coumaroyl-diketide (MNXM12561; metacycM:CPD-12208), C11H9O4, charge -1, SMILES O=C([O-])CC(=O)/C=C/C1=CC=C(O)C=C1
- (E)-cinnamoyl-CoA (MNXM1372622; chebi:57252), C30H38N7O17P3S, charge -4, SMILES CC(C)(COP(=O)([O-])OP(=O)([O-])OC[C@H]1O[C@@H](N2C=NC3=C2N=CN=C3N)[C@H](O)[C@@H]1OP(=O)([O-])[O-])[C@@H](O)C(=O)NCCC(=O)NCCSC(=O)/C=C/C1=CC=CC=C1
- H(+) (MNXM1; mnx:PROTON), H, charge 1, SMILES [H+]
- CO2 (MNXM13; chebi:16526), CO2, charge 0, SMILES O=C=O
- CoA (MNXM727276; chebi:57287), C21H32N7O16P3S, charge -4, SMILES CC(C)(COP(=O)([O-])OP(=O)([O-])OC[C@H]1O[C@@H](N2C=NC3=C2N=CN=C3N)[C@H](O)[C@@H]1OP(=O)([O-])[O-])[C@@H](O)C(=O)NCCC(=O)NCCS
- (1E,6E)-1-(4-hydroxyphenyl)-7-phenylhepta-1,6-diene-3,5-dione (MNXM9384; metacycM:CPD-12207), C19H16O3, charge 0, SMILES O=C(/C=C/C1=CC=CC=C1)CC(=O)/C=C/C1=CC=C(O)C=C1

The same reaction in each source database:
- MetaCyc: H+ + (E)-cinnamoyl-CoA + 4-coumaroyl-diketide => (1E,6E)-1-(4-hydroxyphenyl)-7-phenylhepta-1,6-diene-3,5-dione + coenzyme A + CO2
- ModelSEED: H+ + Cinnamoyl-CoA + (4E)-5-(4-hydroxyphenyl)-3-oxopent-4-enoic acid = CoA + CO2 + (1E,6E)-1-(4-hydroxyphenyl)-7-phenylhepta-1,6-diene-3,5-dione

Names: RXN-11255.c

Source identifiers: MetaCyc RXN-11255, ModelSEED rxn21581
MetaNetX MNXR116808
